# References for The Isophthalaminde Derivative H+:Cl- Co-transporter (IDC) Family (TC 2.B.17)

Gale, P.A. (2011). From anion receptors to transporters. Acc Chem Res 44: 216-226.